# iron-sulfur cluster assembly protein CyaY
KEGG ortholog K06202
Symbol: cyaY

[Genes in model organisms]
Escherichia coli K-12 MG1655: cyaY
Pseudomonas aeruginosa PAO1: PA5275
